Urocanate hydratase (Zgc:194768, uroc1, UniProt B3DJ54)

Organism: not recorded

Reactions catalysed
Urocanic acid + Water => 4-Imidazolone-5-propionic acid